Bases (cpd22439) in ModelSEED biochemistry

Synonyms: a nitrogenous base; a nucleobase; a nucleotide base

MetaCyc Bases

Formed in:
- Bases [inside] <=> Bases [outside] (rxn58492)